Pathway: menaquinone biosynthesis
Organism: Bacillus thuringiensis (strain Al Hakam)

Class: Quinol/quinone metabolism

Member: 2-succinyl-5-enolpyruvyl-6-hydroxy-3-cyclohexene-1-carboxylate synthase, gene menD (BALH_4421), UniProt A0RK76, EC 2.2.1.9
  isochorismate + 2-oxoglutarate + H(+) = 5-enolpyruvoyl-6-hydroxy-2-succinyl-cyclohex-3-ene-1-carboxylate + CO2 [RHEA:25593]
  Cofactors: Mg(2+), Mn(2+), thiamine diphosphate
  Evidence for the pathway: by sequence model
Member: 2-succinylbenzoate--CoA ligase, gene menE (BALH_4418), UniProt A0RK73, EC 6.2.1.26
  2-succinylbenzoate + ATP + CoA = 2-succinylbenzoyl-CoA + AMP + diphosphate [RHEA:17009]
  Function: Converts 2-succinylbenzoate (OSB) to 2-succinylbenzoyl-CoA (OSB-CoA).
  Evidence for the pathway: by sequence model
